Left side:
- 2,3-di-(9Z)-octadecenoyl-sn-glycerol [2,3-dioleoyl-sn-glycerol]: CHEBI:75824; formula C39H72O5, charge 0; SMILES CCCCCCCC/C=C\CCCCCCCC(=O)OC[C@@H](CO)OC(=O)CCCCCCC/C=C\CCCCCCCC
- H2O [water]: CHEBI:15377; formula H2O, charge 0; SMILES O
Right side:
- 3-(9Z-octadecenoyl)-sn-glycerol [3-oleoyl-sn-glycerol]: CHEBI:75938; formula C21H40O4, charge 0; SMILES CCCCCCCC/C=C\CCCCCCCC(=O)OC[C@H](O)CO
- (9Z)-octadecenoate [oleate]: CHEBI:30823; formula C18H33O2, charge -1; SMILES CCCCCCCC/C=C\CCCCCCCC(=O)[O-]
- H(+) [hydron]: CHEBI:15378; formula H, charge 1; SMILES [H+]
Reaction SMILES (left to right): CCCCCCCC/C=C\CCCCCCCC(=O)OC[C@@H](CO)OC(=O)CCCCCCC/C=C\CCCCCCCC.[H]O[H]>>CCCCCCCC/C=C\CCCCCCCC(=O)OC[C@H](O)CO.CCCCCCCC/C=C\CCCCCCCC(=O)[O-].[H+]
Status: approved, chemically balanced.

Enzymes curated in Swiss-Prot (6 proteins, 6 organisms):
- Rattus norvegicus (Rat): Plb1, Phospholipase B1, membrane-associated (O54728; physiological direction left-to-right; experimental; PMID:9442064)
- Cavia porcellus (Guinea pig): PLB1, Phospholipase B1, membrane-associated (O70320; physiological direction left-to-right; by similarity)
- Homo sapiens (Human): PLB1, Phospholipase B1, membrane-associated (Q6P1J6; physiological direction left-to-right; by similarity)
- Monodelphis domestica (Gray short-tailed opossum): PLB1, Phospholipase B1, membrane-associated (Q06HQ7; physiological direction left-to-right; by similarity)
- Mus musculus (Mouse): Plb1, Phospholipase B1, membrane-associated (Q3TTY0; physiological direction left-to-right; by similarity)
- Oryctolagus cuniculus (Rabbit): PLB1, Phospholipase B1, membrane-associated (Q05017; physiological direction left-to-right; by similarity)

Literature: PMID:9442064

These participants make up RHEA:42604: 2,3-di-(9Z)-octadecenoyl-sn-glycerol + H2O = 3-(9Z-octadecenoyl)-sn-glycerol + (9Z)-octadecenoate + H(+)
Gene Ontology function: GO:0120516 diacylglycerol lipase activity
Specific form of: di-(9Z)-octadecenoylglycerol + H2O = (9Z-octadecenoyl)-glycerol + (9Z)-octadecenoate + H(+) (RHEA:47868)
